Regulon: GcvA regulon
Organism: Escherichia coli K-12 MG1655
Source: RegulonDB 14.5
Regulator type: transcription factor
Targets: 5 genes (1 activated, 1 repressed, 3 both)
Site symmetry: inverted-repeat
Sequences: binding site in capitals, flanks in lower case
"Glycine cleavage A," GcvA, is a repressor of the glycine cleavage enzyme system, which is a secondary pathway for production of C1 units . It is negatively autoregulated, and it coordinately activates transcription of a small-RNA divergent gene . In the absence of glycine and the presence of GcvR, GcvA represses operons involved in the glycine cleavage system . GcvR is an accessory protein that binds directly to GcvA, bending DNA to form a repression complex (GcvA/GcvR) in the regulatory region of the gcvT operon . Glycine binds directly to GcvR to disrupt or block the association of the GcvA/GcvR complex, whereas purines appear to promote the formation of the repression complex through an unknown mechanism .
Encoded by: gcvA
Also called: GcvA; positive regulator of gcv operon
Active forms: GcvA
Inactive forms: GcvA-glycine
Effectors that inactivate it: glycine

Regulated transcription units and genes:
- gcvB (promoter gcvBp, sigma70): gcvB, small regulatory RNA GcvB
    activator, site tatgtaacctATTAGTTTTTTTAATctgagccatt at -65.0 from the transcription start; confirmed evidence (a person inferred or reviewed a computer inference of sequence function based on similarity to a consensus sequence.; binding of cellular extracts; site mutation; gene expression analysis; high-throughput dna affinity purification (dap) sequencing). PMID 10463182, 10972807, 15621456, 7665470, 8188587, 34824476, 16768793
    activator, site aatctgagccATTATAAATTGTCCGttgagcttct at -43.0 from the transcription start; confirmed evidence (binding of purified proteins; automated inference based on similarity to consensus sequences; a person inferred or reviewed a computer inference of sequence function based on similarity to a consensus sequence.; binding of cellular extracts; inferred by curator; gene expression analysis; high-throughput dna affinity purification (dap) sequencing). PMID 10463182, 10972807, 15621456, 7665470, 8188587, 34824476, 16768793
- gcvA (promoter gcvAp, sigma70): gcvA, DNA-binding transcriptional dual regulator GcvA
    repressor, site aatggctcagATTAAAAAAACTAATaggttacata at 9.0 from the transcription start; confirmed evidence (a person inferred or reviewed a computer inference of sequence function based on similarity to a consensus sequence.; binding of cellular extracts; site mutation; gene expression analysis; high-throughput dna affinity purification (dap) sequencing). PMID 10463182, 10972807, 15621456, 7665470, 8188587, 34824476, 16768793
    repressor, site agaagctcaaCGGACAATTTATAATggctcagatt at -14.0 from the transcription start; confirmed evidence (binding of purified proteins; automated inference based on similarity to consensus sequences; a person inferred or reviewed a computer inference of sequence function based on similarity to a consensus sequence.; binding of cellular extracts; inferred by curator; gene expression analysis; high-throughput dna affinity purification (dap) sequencing). PMID 10463182, 10972807, 15621456, 7665470, 8188587, 34824476, 16768793
- gcvTHP (promoter gcvTp, sigma70): gcvT, aminomethyltransferase; gcvH, glycine cleavage system H protein; gcvP, glycine decarboxylase
    repressor, site ttgcatttttTAACCATAAGCTAATgtgatgatca at -66.0 from the transcription start; confirmed evidence (a person inferred or reviewed a computer inference of sequence function based on similarity to a consensus sequence.; binding of purified proteins; site mutation; binding of cellular extracts; gene expression analysis). PMID 10463182, 11065369, 15621456, 7665470, 8188587, 16768793
    activator, site ttttcctcatTTGAAATAAACTAATttcacctccg at -258.0 from the transcription start; confirmed evidence (a person inferred or reviewed a computer inference of sequence function based on similarity to a consensus sequence.; binding of cellular extracts; site mutation; binding of purified proteins; gene expression analysis). PMID 10463182, 15621456, 7665470, 8188587, 8423160, 9611815, 9733689, 9802028
    activator, site ccgttttcgcATTATATTTTCTAATgccattattt at -226.0 from the transcription start; confirmed evidence (a person inferred or reviewed a computer inference of sequence function based on similarity to a consensus sequence.; binding of cellular extracts; site mutation; binding of purified proteins; gene expression analysis). PMID 10463182, 15621456, 7665470, 8188587, 8423160, 9611815, 9733689, 9802028
    repressor, site aatgtgatgaTCAATTTTACCTTATggttaacagt at -44.0 from the transcription start; confirmed evidence (a person inferred or reviewed a computer inference of sequence function based on similarity to a consensus sequence.; binding of purified proteins; site mutation; binding of cellular extracts; inferred by curator; gene expression analysis). PMID 10463182, 11065369, 15621456, 7665470, 8188587, 16768793
    repressor, site ttttcctcatTTGAAATAAACTAATttcacctccg at -258.0 from the transcription start; confirmed evidence (a person inferred or reviewed a computer inference of sequence function based on similarity to a consensus sequence.; binding of cellular extracts; site mutation; binding of purified proteins; gene expression analysis). PMID 10463182, 15621456, 7665470, 8188587, 8423160, 9611815, 9733689, 9802028
    repressor, site ccgttttcgcATTATATTTTCTAATgccattattt at -226.0 from the transcription start; confirmed evidence (a person inferred or reviewed a computer inference of sequence function based on similarity to a consensus sequence.; binding of cellular extracts; site mutation; binding of purified proteins; gene expression analysis). PMID 10463182, 15621456, 7665470, 8188587, 8423160, 9611815, 9733689, 9802028
